A drug

Properties:
Formula: C14H13N3O4S2
Exact mass: 351.0347
Mol weight: 351.41

Efficacy:
Analgesic, Anti-inflammatory, COX-2 inhibitor

Targets:
PTGS2 (COX2)

Pathways of the targets:
Arachidonic acid metabolism (hsa00590)

Metabolism:
Enzyme: CYP2C9; CYP3A4

Class:
Anti-inflammatory
DG01504  Nonsteroidal anti-inflammatory drug (NSAID)
DG01910  Anti-inflammatory drug, oxicams
DG01922  Selective COX2 inhibitor
Metabolizing enzyme substrate
DG01642  CYP2C9 substrate
DG01633  CYP3A/CYP3A4 substrate
DG02913  CYP3A4 substrate

Name of this drug: Meloxicam (JAN/USP/INN)
KEGG drug D00969
Also called: Mobic (TN)

Products:
MELOXICAM (A-S Medication Solutions), MELOXICAM (A-S Medication Solutions), MELOXICAM (A-S Medication Solutions), MELOXICAM (A-S Medication Solutions), MELOXICAM (A-S Medication Solutions), MELOXICAM (A-S Medication Solutions), MELOXICAM (A-S Medication Solutions), MELOXICAM (ANI Pharmaceuticals), MELOXICAM (Advanced Rx of Tennessee), MELOXICAM (Advanced Rx of Tennessee), MELOXICAM (Advanced Rx of Tennessee), MELOXICAM (Advanced Rx of Tennessee), MELOXICAM (Advanced Rx of Tennessee), MELOXICAM (Advanced Rx of Tennessee), MELOXICAM (AiPing Pharmaceutical), MELOXICAM (American Health Packaging), MELOXICAM (Aphena Pharma Solutions - Tennessee), MELOXICAM (Aphena Pharma Solutions - Tennessee), MELOXICAM (Aphena Pharma Solutions - Tennessee), MELOXICAM (Aphena Pharma Solutions - Tennessee), MELOXICAM (Aphena Pharma Solutions - Tennessee), MELOXICAM (Aphena Pharma Solutions - Tennessee), MELOXICAM (Aphena Pharma Solutions - Tennessee), MELOXICAM (Aphena Pharma Solutions - Tennessee), MELOXICAM (Aphena Pharma Solutions - Tennessee), MELOXICAM (Ascent Pharmaceuticals), MELOXICAM (Asclemed USA), MELOXICAM (Asclemed USA), MELOXICAM (Asclemed USA), MELOXICAM (Aurobindo Pharma Limited), MELOXICAM (AvPAK), MELOXICAM (Bryant Ranch Prepack), MELOXICAM (Bryant Ranch Prepack), MELOXICAM (Bryant Ranch Prepack), MELOXICAM (Bryant Ranch Prepack), MELOXICAM (Bryant Ranch Prepack), MELOXICAM (Bryant Ranch Prepack), MELOXICAM (Bryant Ranch Prepack), MELOXICAM (Bryant Ranch Prepack), MELOXICAM (Bryant Ranch Prepack), MELOXICAM (Camber Pharmaceuticals), MELOXICAM (Carlsbad Technology), MELOXICAM (Chartwell RX), MELOXICAM (Cipla USA), MELOXICAM (Coupler LLC), MELOXICAM (Emerald Therapeutics), MELOXICAM (Exelan Pharmaceuticals), MELOXICAM (Golden State Medical Supply), MELOXICAM (Lupin Pharmaceuticals), MELOXICAM (Lupin Pharmaceuticals), MELOXICAM (NCS HealthCare of KY), MELOXICAM (Northwind Pharmaceuticals), MELOXICAM (Northwind Pharmaceuticals), MELOXICAM (Northwind Pharmaceuticals), MELOXICAM (Northwind Pharmaceuticals), MELOXICAM (NuCare Pharmaceuticals), MELOXICAM (NuCare Pharmaceuticals), MELOXICAM (NuCare Pharmaceuticals), MELOXICAM (NuCare Pharmaceuticals), MELOXICAM (PD-Rx Pharmaceuticals), MELOXICAM (PD-Rx Pharmaceuticals), MELOXICAM (PD-Rx Pharmaceuticals), MELOXICAM (PD-Rx Pharmaceuticals), MELOXICAM (PD-Rx Pharmaceuticals), MELOXICAM (PD-Rx Pharmaceuticals), MELOXICAM (PHOENIX RX LLC), MELOXICAM (PHOENIX RX LLC), MELOXICAM (Preferred Pharmaceuticals), MELOXICAM (Preferred Pharmaceuticals), MELOXICAM (Preferred Pharmaceuticals), MELOXICAM (Preferred Pharmaceuticals), MELOXICAM (Proficient Rx LP), MELOXICAM (Proficient Rx LP), MELOXICAM (Proficient Rx LP), MELOXICAM (QPharma), MELOXICAM (QPharma), MELOXICAM (Quality Care Products LLC), MELOXICAM (Quality Care Products LLC), MELOXICAM (Quallent Pharmaceuticals Health LLC), MELOXICAM (REMEDYREPACK), MELOXICAM (REMEDYREPACK), MELOXICAM (REMEDYREPACK), MELOXICAM (REMEDYREPACK), MELOXICAM (REMEDYREPACK), MELOXICAM (REMEDYREPACK), MELOXICAM (REMEDYREPACK), MELOXICAM (REMEDYREPACK), MELOXICAM (REMEDYREPACK), MELOXICAM (RedPharm Drug), MELOXICAM (RedPharm Drug), MELOXICAM (RedPharm Drug), MELOXICAM (Redpharm Drug), MELOXICAM (Rising Pharma Holdings), MELOXICAM (ST. MARY'S MEDICAL PARK PHARMACY), MELOXICAM (Sportpharm), MELOXICAM (St. Mary's Medical Park Pharmacy), MELOXICAM (St. Mary's Medical Park Pharmacy), MELOXICAM (St. Mary's Medical Park Pharmacy), MELOXICAM (Unichem Pharmaceuticals (USA)), MELOXICAM (XLCare Pharmaceuticals), MELOXICAM (Zydus Lifesciences Limited), MELOXICAM (Zydus Pharmaceuticals USA)

Classification:
Anatomical Therapeutic Chemical (ATC) classification > M MUSCULO-SKELETAL SYSTEM > M01 ANTIINFLAMMATORY AND ANTIRHEUMATIC PRODUCTS > M01A ANTIINFLAMMATORY AND ANTIRHEUMATIC PRODUCTS, NON-STEROIDS > M01AC Oxicams > M01AC06 Meloxicam
USP drug classification > Analgesics > Nonsteroidal Anti-inflammatory Drugs > Meloxicam
Therapeutic category of drugs in Japan > 1  Agents affecting nervous system and sensory organs > 11  Agents affecting central nervous system > 114  Antipyretics and analgesics, anti-inflammatory agents > 1149  Others
Risk category of Japanese OTC drugs > Drugs requiring guidance > New approved switch OTC drugs > Meloxicam
Drug groups > Anti-inflammatory > DG01504  Nonsteroidal anti-inflammatory drug (NSAID) > DG01910  Anti-inflammatory drug, oxicams
Drug groups > Anti-inflammatory > DG01504  Nonsteroidal anti-inflammatory drug (NSAID) > DG01922  Selective COX2 inhibitor
Drug groups > Metabolizing enzyme substrate > DG01642  CYP2C9 substrate
Drug groups > Metabolizing enzyme substrate > DG01633  CYP3A/CYP3A4 substrate > DG02913  CYP3A4 substrate
Drug classes > Anti-inflammatory > DG01504  Nonsteroidal anti-inflammatory drug (NSAID)
Target-based classification of drugs > Enzymes > Oxidoreductases (EC1) > Prostaglandin synthase > PTGS2 (COX2)
New drug approvals in the USA [br08319.html] > New molecular entities and new therapeutic biological products
New drug approvals in Japan [br08318.html] > Drugs with new active ingredients
New drug approvals in the USA, Europe and Japan [br08328.html] > Approval dates by FDA, EMA and PMDA
Drug metabolizing enzymes and transporters [br08309.html] > Drug metabolizing enzymes
Rx-to-OTC switch list in Japan [br08314.html]

Comment:
Oxicams
Same as: C08169
Therapeutic category: 1149
ATC code: M01AC06
Product: D00969<JP/US>
Product (mixture): D12270<US> D13056<US>

Cross-references:
CAS: 71125-38-7
PubChem: 7848032
PDB-CCD: MXM[PDBj]
LigandBox: D00969
NIKKAJI: J22.773K
